MNXR103088: PPAP 18 2 18 2

Reaction: Dag hs 18 2 18 2 + phosphate = Pa hs 18 2 18 2 + H2O
Not balanced or not checked.
Compounds:
- Dag hs 18 2 18 2 (MNXM146139; biggM:dag_hs_18_2_18_2)
- phosphate (MNXM9; chebi:43474), HO4P, charge -2, SMILES [H]OP(=O)([O-])[O-]
- Pa hs 18 2 18 2 (MNXM147256; biggM:pa_hs_18_2_18_2)
- H2O (WATER; mnx:WATER), H2O, charge 0, SMILES [H]O[H]

The same reaction in each source database:
- BiGG PPAP_18_2_18_2 (PPAP 18 2 18 2): Phosphate + Dag hs 18 2 18 2[c] = H2O H2O + Pa hs 18 2 18 2[c]
